DROSHA (Homo sapiens): relations recorded in PhosphoSitePlus

DROSHA has its phosphorylation controlled by GSK3B [PMID 20363803, 20554852, 21406692, 21674040, 21857030, 22424773 and 3 more]; MAPK14 [PMID 19651622, 20363803, 20554852, 21406692, 21674040, 21712546 and 10 more].